Indole alkaloid biosynthesis

ModelSEED model template for Gram-negative bacteria, version 7. Each reaction is followed by the functional roles that bring it into a model.

H2O + H+ + Strictosidine <=> Tryptamine + Secologanin (rxn02655; conditional)
H2O + Strictosidine <=> D-Glucose + Strictosidine aglycone (rxn02704; conditional)
NADP + Geissoschizine <=> NADPH + 4,21-Dehydrogeissoschizine (rxn02722; conditional)
4,21-Dehydrogeissoschizine <=> H+ + Cathenamine (rxn04078; gapfilling)
NADPH + H+ + Cathenamine <=> NADP + Ajmalicine (rxn04079; gapfilling)
H2O + Polyneuridine aldehyde => CO2 + Methanol + 16-Epivellosimine (rxn04058; conditional)
16-Epivellosimine <=> Vellosimine (rxn04059; gapfilling)
NADP + Sarpagan-17-ol <=> NADPH + H+ + Vellosimine (rxn04060; conditional)
NADPH + O2 + H+ + Sarpagan-17-ol => H2O + NADP + Sarpagine (rxn04061; conditional)
Strictosidine aglycone <=> Dialdehyde (rxn04076; gapfilling)
H+ + Dialdehyde <=> H2O + 4,21-Dehydrocorynantheine aldehyde (rxn04077; gapfilling)
4,21-Dehydrocorynantheine aldehyde <=> 4,21-Dehydrogeissoschizine (rxn04057; gapfilling)
4,21-Dehydrogeissoschizine <=> H+ + 19-epi-Cathenamine (rxn04104; gapfilling)
NADPH + H+ + 19-epi-Cathenamine <=> NADP + 19-epi-Ajmalicine (rxn04105; gapfilling)
Stemmadenine <=> H2O + H+ + Tabersonine (rxn04084; gapfilling)
NADPH + O2 + H+ + Tabersonine => H2O + NADP + 16-Hydroxytabersonine (rxn04086; conditional)
S-Adenosyl-L-methionine + 16-Hydroxytabersonine <=> S-Adenosyl-homocysteine + H+ + 16-Methoxytabersonine (rxn04114; conditional)
H2O + 16-Methoxytabersonine <=> 16-Methoxy-2,3-dihydro-3-hydroxytabersonine (rxn04087; gapfilling)
S-Adenosyl-L-methionine + 16-Methoxy-2,3-dihydro-3-hydroxytabersonine <=> S-Adenosyl-homocysteine + H+ + Deacetoxyvindoline (rxn02819; conditional)
O2 + 2-Oxoglutarate + Deacetoxyvindoline => CO2 + Succinate + Deacetylvindoline (rxn04088; conditional)
Acetyl-CoA + Deacetylvindoline => CoA + Vindoline (rxn02311; conditional)
Vindoline + Catharanthine <=> 3',4'-Anhydrovinblastine (rxn04089; gapfilling)
Stemmadenine <=> H2O + Catharanthine (rxn04085; gapfilling)
H2O + 3',4'-Anhydrovinblastine <=> Vinblastine (rxn04090; gapfilling)
NADP + 17-O-Acetylnorajmaline <=> NADPH + 2 H+ + 1,2-Dihydrovomilenine (rxn04109; conditional)
NADP + 1,2-Dihydrovomilenine <=> NADPH + H+ + Vomilenine (rxn04108; conditional)
UDP-glucose + Vomilenine <=> UDP + Raucaffricine (rxn04112; conditional)
H2O + Raucaffricine <=> D-Glucose + Vomilenine (rxn02631; conditional)
H2O + 17-O-Acetylnorajmaline <=> Acetate + H+ + Norajmaline (rxn04110; conditional)
S-Adenosyl-L-methionine + Norajmaline <=> S-Adenosyl-homocysteine + H+ + Ajmaline (rxn04111; gapfilling)
NADPH + H+ + Cathenamine <=> NADP + Tetrahydroalstonine (rxn04080; gapfilling)
NADPH + O2 + H+ + Tabersonine => H2O + NADP + Lochnericine (rxn04097; gapfilling)
H2O + Tabersonine <=> Minovincinine (rxn04100; gapfilling)
Acetyl-CoA + Minovincinine => CoA + Echitovenine (rxn04101; gapfilling)
Acetyl-CoA + 16-Epivellosimine => CoA + Vinorine (rxn04106; conditional)
NADPH + O2 + H+ + Vinorine => H2O + NADP + Vomilenine (rxn04107; conditional)